Caption: Schematic presentation of the associations between oxidative stress (OS) and polycystic ovary syndrome (PCOS). (A). Mitochondria are the energy-producing structures in cells. The close proximity of mitochondrial DNA (mtDNA) to the source of reactive oxygen species (ROS) production and the limited protective mechanisms in mitochondria contribute to its susceptibility to oxidative damage and can result in various types of mutations. (B). Ovulation is a crucial event in the menstrual cycle, where a mature egg is released from the ovary, ready for potential fertilization. In small amounts, ROS are essential for normal physiological processes; however, excessive production of ROS, meaning oxidative stress (OS), can be harmful to cells and tissues. The reduction in the rate of ovulation and prevention of cumulus expansion observed after antioxidant administration might be due to the antioxidants’ neutralizing effects on ROS and disruption of the delicate balance required for successful ovulation and cumulus expansion. The citric acid (TCA) cycle is a fundamental metabolic pathway that generates energy. Citrate formation is crucial for oocyte competence process. In the oocytes of DHEA-induced PCOS mice, TCA, glucose-6-phosphate dehydrogenase (G6PD) activity, and lipid content is decreased, suggesting abnormal metabolism in the TCA cycle and the pentose phosphate pathway (HMP Shunt), which could negatively impact oocyte function. (C). Decreased oxidative phosphorylation (OXPHOS) activity is associated with the deficiency of NADH: ubiquinone oxidoreductase (Complex I, CI). Insulin plays a crucial role in regulating OXPHOS activity. It affects mitochondrial function by influencing the electron transport chain and ATP production. Increased ROS production can have a negative impact on insulin sensitivity, leading to insulin resistance. (D). Mitochondrial uncoupling protein 1 (UCP1) allows protons to re-enter the mitochondrial matrix, uncoupling the OXPHOS process from ATP production and releasing energy as heat (non-shivering thermogenesis). In women with PCOS, reduced brown adipose tissue (BAT) function was observed, which may be attributed to high androgen levels.
Paper: Polycystic Ovary Syndrome and Oxidative Stress—From Bench to Bedside. Natalia Zeber-Lubecka, et al. Int J Mol Sci. 2023 Sep;24(18):14126. PMC10531631, F1
Pathway figure: Polycystic Ovary Syndrome and Oxidative Stress—From Bench to Bedside
